MNXR111093: ATP:[sulfur-carrier protein] adenylyltransferase

Reaction: Sulfur-carrier protein + ATP = diphosphate + Adenylyl-[sulfur-carrier protein]
Not balanced or not checked.
Compounds:
- Sulfur-carrier protein (MNXM10846; keggC:C15810), C4H7N2O3*, charge 0, SMILES [*]NCC(=O)NCC(=O)O
- ATP (MNXM3; chebi:30616), C10H12N5O13P3, charge -4, SMILES NC1=NC=NC2=C1N=CN2[C@@H]1O[C@H](COP(=O)([O-])OP(=O)([O-])OP(=O)([O-])[O-])[C@@H](O)[C@H]1O
- diphosphate (MNXM11; chebi:33019), HO7P2, charge -3, SMILES [H]OP(=O)([O-])OP(=O)([O-])[O-]
- Adenylyl-[sulfur-carrier protein] (MNXM7140; keggC:C15813), C14H19N7O9P*, charge 0, SMILES [*]NCC(=O)NCC(=O)OP(=O)(O)OC[C@H]1O[C@@H](N2C=NC3=C2N=CN=C3N)[C@H](O)[C@@H]1O
EC numbers: 2.7.7.73 (sulfur carrier protein ThiS adenylyltransferase); 2.7.7.80 (molybdopterin-synthase adenylyltransferase)

The same reaction in each source database:
- KEGG R07459 (ATP:[sulfur-carrier protein] adenylyltransferase): Sulfur-carrier protein + ATP <=> Adenylyl-[sulfur-carrier protein] + Diphosphate
